Pathway figure: Signaling pathways linking EphA and RhoA in regulation of cell adhesion/repulsion
Paper: Eph/ephrin signaling in cell-cell and cell-substrate adhesion. Arvinder Singh, et al. Front Biosci (Landmark Ed). 2012 Jan 1;17:473-497. PMC6291014, F1
Automatic matches of the figure's words to Homo sapiens gene names (unchecked): SRC, PAK1, RHOA, RHO, CDC42

Caption: Signaling pathways linking EphA and RhoA in regulation of cell adhesion/repulsion. A) In tumor cell lines and neurons, EphA is thought to stimulate RhoA activation, which causes cell de-adhesion/repulsion via increased stress fiber formation. This can occur via several pathways, including regulation of both Rho GEFs (Ephexin) and GAPs (p190). B) In Xenopus epithelia, RhoA stabilizes pre-existing cell-cell adhesions via interactions with cadherins. EphA forward signaling may antagonize this function via a pathway involving Pak1 kinase and Cdc42, causing loss of adhesion.
